Equation: [(1->4)-beta-D-mannuronosyl](n) + GDP-alpha-D-mannuronate = [(1->4)-beta-D-mannuronosyl](n+1) + GDP + H(+)
Participants:
- [(1->4)-beta-D-mannuronosyl](n): POLYMER:11270; formula H2O(C6H7O6)n, charge (0)(-1)n; polymer of CHEBI:85311
- GDP-alpha-D-mannuronate [GDP-α-D-mannuronate]: CHEBI:84886; formula C16H20N5O17P2, charge -3; SMILES Nc1nc2c(ncn2[C@@H]2O[C@H](COP(=O)([O-])OP(=O)([O-])O[C@H]3O[C@H](C(=O)[O-])[C@@H](O)[C@H](O)[C@@H]3O)[C@@H](O)[C@H]2O)c(=O)[nH]1
- [(1->4)-beta-D-mannuronosyl](n+1): POLYMER:11686; formula H2O(C6H7O6)n+1, charge (0)(-1)n+1; polymer of CHEBI:85311
- GDP [GDP(3−)]: CHEBI:58189; formula C10H12N5O11P2, charge -3; SMILES Nc1nc2c(ncn2[C@@H]2O[C@H](COP(=O)([O-])OP(=O)([O-])[O-])[C@@H](O)[C@H]2O)c(=O)[nH]1
- H(+) [hydron]: CHEBI:15378; formula H, charge 1; SMILES [H+]
Status: approved, chemically balanced.

Enzymes curated in Swiss-Prot (2 proteins, 1 organisms):
- Pseudomonas aeruginosa (strain ATCC 15692 / DSM 22644 / CIP 104116 / JCM 14847 / LMG 12228 / 1C / PRS 101 / PAO1): alg8 (Q52463; experimental; PMID:16391057, PMID:18524915); alg44 (Q9HY69; experimental; PMID:18524915)

Literature: PMID:5954796, PMID:16391057, PMID:18524915

Enzyme classification: EC 2.4.1.33, mannuronan synthase
Gene Ontology function: GO:0047643 alginate synthase activity
Cross-references: KEGG R08692
Rhea entry RHEA:46876.
